Relations of Homo sapiens HFE in Comparative Toxicogenomics Database, through Pathway Commons
This database curates links between chemicals and genes. Its gene-to-gene pairs are inferred by rule, often only because both genes are linked to the same chemical, so the cited papers may not show a direct effect.

HFE catalyses a step that precedes the step catalysed by CP [PMID 10085150, 12572680, 16823846, 16841247, 17101320, 20655381]; FXN [PMID 10085150, 16823846, 16841247, 17101320, 17101455]; NQO1 [PMID 10085150, 16823846, 16841247, 17101320, 17178108].
HFE changes the state of APP [PMID 10085150, 12393473, 15993987, 16823846, 16841247, 16877869 and 3 more]; BID [PMID 16051694, 25963508]; CASP1 [PMID 25963508, 36858639]; CASP3 [PMID 10085150, 12393473, 16051694, 16823846, 16841247, 16877869 and 8 more]; EGLN1 [PMID 10085150, 12393473, 16649251, 16823846, 16841247, 16877869 and 3 more]; FEN1 [PMID 10085150, 12393473, 16823846, 16841247, 16877869, 17047092 and 3 more]; FTH1 [PMID 10085150, 12393473, 16823846, 16841247, 16877869, 17047092 and 3 more]; FTL [PMID 10085150, 12393473, 12644586, 16823846, 16841247, 16877869 and 3 more]; FTMT [PMID 10085150, 12393473, 12644586, 16823846, 16841247, 16877869 and 3 more]; FXN [PMID 10085150, 12393473, 16823846, 16841247, 16877869, 16911956 and 3 more]; GSDMD [PMID 25963508, 36858639]; HBA1 [PMID 10085150, 12393473, 16823846, 16841247, 16877869, 17047092 and 2 more]; HBA2 [PMID 10085150, 12393473, 16823846, 16841247, 16877869, 17047092 and 2 more]; HDAC8 [PMID 10085150, 12393473, 16681389, 16823846, 16841247, 16877869 and 3 more]; IFNG [PMID 10085150, 12393473, 15799959, 16823846, 16841247, 16877869 and 3 more]; IL6 [PMID 7524564, 15345140, 16462769, 18006204, 19019021, 19183270 and 20 more]; NCF1 [PMID 19608869, 25963508]; NEIL1 [PMID 10085150, 12393473, 16823846, 16841247, 16877869, 17047092 and 3 more]; NEIL2 [PMID 10085150, 12393473, 16823846, 16841247, 16877869, 17047092 and 3 more]; PARP1 [PMID 10085150, 12393473, 16823846, 16841247, 16877869, 17047092 and 3 more]; POLB [PMID 10085150, 12393473, 16823846, 16841247, 16877869, 17047092 and 3 more]; PTK2 [PMID 16051694, 16823846, 25003661, 25963508, 27375190, 28025122]; SLC40A1 [PMID 10085150, 12393473, 16823846, 16841247, 16877869, 17047092 and 3 more]; SRC [PMID 19608869, 25963508]; TF [PMID 2039817, 8782865, 10085150, 11193083, 12393473, 15214510 and 15 more].
HFE changes the state of TNFRSF1A [PMID 19608869, 25963508].
HFE controls expression of TOMM20 [PMID 32540480].
HFE controls production of FREE Fe [PMID 12393473, 16877869, 17047092, 17101320, 18317567]; Iron [PMID 12393473, 16877869, 17047092, 17101320, 18317567]; zinc protoporphyrin [PMID 25963508].
HFE has its expression controlled by INS [PMID 28628672].
HFE is affected by 3-isobutyl-1-methyl-7H-xanthine [PMID 28628672]; CGP 52608 [PMID 28238834]; N(alpha)-methyl-L-tryptophan [PMID 31054353]; bisphenol A [PMID 28628672, 33376534]; butanal [PMID 26079696]; ceric oxide [PMID 24821434]; cinnamaldehyde [PMID 19524605]; cisplatin [PMID 27392435]; cobalt dichloride [PMID 19376846]; cyclosporin A [PMID 22147139]; dexamethasone [PMID 28628672]; entinostat [PMID 27188386]; hydralazine [PMID 17183730]; hydroquinone [PMID 31256213]; indometacin [PMID 28628672]; ivermectin [PMID 32959892]; paracetamol [PMID 29067470, 33387578]; propanal [PMID 26079696]; sodium arsenite [PMID 22714537, 31170414]; succimer [PMID 26378955]; torcetrapib [PMID 23228038]; valproic acid [PMID 17183730, 34742744].
HFE is in a complex with B2M; RORA; SLC11A2; TFR2.